Organism: Homo sapiens

Regulation collected from pathway and interaction resources:
- E2F4 (Transcription factor E2F4) regulates transcription of [this gene product] [HTRIdb, PAZAR, ReMap, DoRothEA confidence B; PMID 17531812]
- STAT6 (Signal transducer and activator of transcription 6) regulates transcription of [this gene product] [PAZAR; PMID 21828071]

Intercellular roles and location: ecm, ecm regulator, ligand regulator, secreted

Target: KAZALD1
Identifier: Q96I82
Protein name: Kazal-type serine protease inhibitor domain-containing protein 1